propylisopropylacetamide
Gallus gallus, Comparative Toxicogenomics Database, MeSH C009072

Propylisopropylacetamide results in increased expression of protein:
- ALAS1, HMOX1 (PMID 2759551)

Interactions in context:
- ferric nitrilotriacetate promotes the reaction [propylisopropylacetamide results in increased expression of ALAS1 protein] (PMID 2759551)
- ferric nitrilotriacetate promotes the reaction [propylisopropylacetamide results in increased expression of HMOX1 protein] (PMID 2759551)

Effects on cell and tissue processes:
- ferric nitrilotriacetate promotes the reaction [propylisopropylacetamide results in increased porphyrin-containing compound biosynthetic process], in Hepatocytes, Cells, Cultured (PMID 2759551)
- ferric nitrilotriacetate promotes the reaction [[propylisopropylacetamide results in increased porphyrin-containing compound biosynthetic process] which results in increased abundance of Uroporphyrins], in Hepatocytes, Cells, Cultured (PMID 2759551)
- propylisopropylacetamide results in increased porphyrin-containing compound biosynthetic process, in Hepatocytes, Cells, Cultured (PMID 2759551)
- [propylisopropylacetamide results in increased porphyrin-containing compound biosynthetic process] which results in increased abundance of Coproporphyrins, in Hepatocytes, Cells, Cultured (PMID 2759551)
- [propylisopropylacetamide results in increased porphyrin-containing compound biosynthetic process] which results in increased abundance of Uroporphyrins, in Hepatocytes, Cells, Cultured (PMID 2759551)
